2,3,4,7,8-pentachlorodibenzofuran
Phalacrocorax carbo, Comparative Toxicogenomics Database, MeSH C038890

2,3,4,7,8-pentachlorodibenzofuran results in increased expression of mRNA:
- CYP1A4, CYP1A5 (PMID 16679348)
